TPP regulon
Escherichia coli str. K-12 substr. MG1655, RegPrecise 3

Biological process: Thiamine biosynthesis
Effector: Thiamine pyrophosphate
Regulator family: RF00059
Regulog: TPP - Enterobacteriales
Regulator type: RNA regulatory element
Size: 11 genes in 3 operons
Method: comparative genomics reconstruction; positions are relative to the first gene's start codon

Regulated operons:
Operon thiC-thiE-thiF-thiS-thiG-thiH
  Element: TAATTTCTTGTCGGA... at -182 (score 75.6)
  thiC (b3994): Phosphomethylpyrimidine synthase ThiC
  thiE (b3993): Thiamin-phosphate pyrophosphorylase (EC 2.5.1.3)
  thiF (b3992): Sulfur carrier protein adenylyltransferase ThiF
  thiS (b4407): Sulfur carrier protein ThiS
  thiG (b3991): Thiazole synthase
  thiH (b3990): 2-iminoacetate synthase (EC 1.3.99.n2)
Operon thiM-thiD
  Element: ACCAAACGACTCGGG... at -132 (score 65.8)
  thiM (b2104): Hydroxyethylthiazole kinase (EC 2.7.1.50)
  thiD (b2103): Phosphomethylpyrimidine kinase (EC 2.7.4.7)
Operon thiB-thiP-thiQ
  Element: GCCGTTCTCAACGGG... at -131 (score 60.9)
  thiB (b0068): Thiamin ABC transporter, substrate-binding component
  thiP (b0067): Thiamin ABC transporter, transmembrane component
  thiQ (b0066): Thiamin ABC transporter, ATPase component / Thiamine transport ATP-binding protein thiQ
